EC 4.3.1.16: threo-3-hydroxy-L-aspartate ammonia-lyase (BRENDA)
Reaction: threo-3-hydroxy-L-aspartate = oxaloacetate + NH3
Class: Lyases > Carbon-nitrogen lyases > Ammonia-lyases
Synonyms: D-THA DH, D-threo-3-hydroxyaspartate dehydratase, L-THA DH, L-threo-3-hydroxyaspartate dehydratase, threo-3-hydroxyaspartate ammonia-lyase, threo-3-hydroxyaspartate dehydratase

Protein in Pseudomonas sp. T62: thadh (A4F2N8) [Murakami 2009]
Natural substrates and products in Pseudomonas sp. T62: L-threo-3-hydroxyaspartate <=> oxaloacetate + NH3 [Murakami 2009]; none of the other 3-hydroxy amino acids tested (DL-erythro- and D-threo-3-hydroxyaspartate, D-threonine, L-threonine, DL-allo-threonine, D-serine, L-serine, and DL-phenylserine) is a substrate for this enzyme, either at 5 mM or 50 mM, as in the case of the enzyme from the original strain [Murakami 2009]
Cofactors in Pseudomonas sp. T62: pyridoxal 5'-phosphate [Murakami 2009]
Metals and ions in Pseudomonas sp. T62: Ca2+ (By addition of 1 mM to the reaction mixture, relative enzyme activity increased to 159% of control activity.) [Murakami 2009]; Mg2+ (By addition of 1 mM to the reaction mixture, relative enzyme activity increased to 196% of control activity.) [Murakami 2009]; Mn2+ (By addition of 1 mM to the reaction mixture, relative enzyme activity increased to 151% of control activity.) [Murakami 2009]; Mn2+ (effect of divalent cations are measured using the enzyme as control dialyzed against the buffer minus MnCl2, showing a decrease of the specific activity of the enzyme to approximately 36% of the initial activity after overnight dialysis) [Murakami 2009]
Activators (+) in Pseudomonas sp. T62: ADP (addition of 10 mM increases enzyme activity to 106% of the control) [Murakami 2009]; AMP (addition of 10 mM increases enzyme activity to 144% of the control) [Murakami 2009]
Inhibitors (-) in Pseudomonas sp. T62: ATP (addition of 10 mM decreases enzyme activity to 89% of the control) [Murakami 2009]; CoCl2 (1 mM causes inhibition enzyme activity (81% relative activity)) [Murakami 2009]; CuCl2 (1 mM causes inhibition enzyme activity (92% relative activity)) [Murakami 2009]; D-serine (5 mM decrease the enzyme activity to 27%) [Murakami 2009]; EDTA (strong inhibition by EDTA (69% inhibition), suggesting that metal ions are involved in the enzyme reaction) [Murakami 2009]; GDP (addition of 10 mM decreases enzyme activity to 73% of the control) [Murakami 2009]; L-erythro-3-hydroxyaspartate (5 mM, decrease the enzyme activity to 15%) [Murakami 2009]; SnCl2 (1 mM causes inhibition enzyme activity (70% relative activity)) [Murakami 2009]; ZnCl2 (1 mM causes inhibition enzyme activity (56% relative activity)) [Murakami 2009]
Ki in Pseudomonas sp. T62: DL-aspartate, L-serine, DL-threonine, DL-allo-threonine, DL-phenylserine, or malonic acid did not cause significant inhibition of the enzyme reaction at 5 mM [Murakami 2009]; 0.2 mM for L-erythro-3-hydroxyaspartate (strong competitive inhibition) [Murakami 2009]; 22.8 mM for D-serine (non-competitive inhibition) [Murakami 2009]
KM in Pseudomonas sp. T62: none of the other 3-hydroxy amino acids tested (DL-erythro- and D-threo-3-hydroxyaspartate, D-threonine, L-threonine, DL-allo-threonine, D-serine, L-serine, and DL-phenylserine) is a substrate for this enzyme, either at 5 mM or 50 mM, as in the case of the enzyme from the original strain [Murakami 2009]; 0.54 mM for L-threo-3-hydroxyaspartate (exhibits dehydratase activity specific only to L-threo-3-hydroxyaspartate) [Murakami 2009]
Specific activity in Pseudomonas sp. T62: exhibits no detectable serine/aspartate racemase activity [Murakami 2009]; K53A mutant enzyme shows no detectable activity [Murakami 2009]; 39 µmol/min/mg (recombinant enzyme) [Murakami 2009]
Variants in Pseudomonas sp. T62: K53A (mutant enzyme is produced in Escherichia coli JM109 cells) [Murakami 2009]
Molecular weight in Pseudomonas sp. T62: 36000 Da (determined by using a MALDI-TOF mass spectrometer, measured value is lower than that determined by sodium dodecyl sulfate polyacrylamide gel electrophoresis (40 kDa), and that of the enzyme purified from the original strain (approximately 39 kDa by SDS-PAGE). The discrepancy may be due to the surface charge of the protein or some unknown factors such as the conformation of the enzyme) [Murakami 2009]
pH optimum in Pseudomonas sp. T62: 9 [Murakami 2009]
Temperature optimum in Pseudomonas sp. T62: 35 °C [Murakami 2009]
Cloning in Pseudomonas sp. T62: the gene encoding L-THA DH is cloned and expressed in Escherichia coli [Murakami 2009]
Purification in Pseudomonas sp. T62: after centrifugation of cultivated cell culture with the recombinant enzyme, resulting supernatant is applied to a Ni-sepharose column connected to a fast protein liquid chromatography system. The column is equilibrated with buffer supplemented with 20 mM imidazole. The enzyme is eluted with imidazole gradient. [Murakami 2009]
Names used in Pseudomonas sp. T62: L-THA DH [Murakami 2009]; L-threo-3-hydroxyaspartate dehydratase (pyridoxal 5'-phosphate-dependent) [Murakami 2009]

Protein in Pseudomonas sp. N99: L0N5C4 [Nagano 2017]
Substrates and products in Pseudomonas sp. N99: erythro-3-hydroxy-D-aspartate -> oxaloacetate + NH3 [Nagano 2017]; no activity with erythro-3-hydroxy-L-aspartate and threo-3-hydroxy-D-aspartate [Nagano 2017]; threo-3-hydroxy-L-aspartate -> oxaloacetate + NH3 [Nagano 2017]
KM in Pseudomonas sp. N99: 0.27 mM for erythro-3-hydroxy-D-aspartate (pH and temperature not specified in the publication) [Nagano 2017]; 0.57 mM for threo-3-hydroxy-L-aspartate (pH and temperature not specified in the publication) [Nagano 2017]
kcat in Pseudomonas sp. N99: 2.19 s-1 for erythro-3-hydroxy-D-aspartate (pH and temperature not specified in the publication) [Nagano 2017]; 8.61 s-1 for threo-3-hydroxy-L-aspartate (pH and temperature not specified in the publication) [Nagano 2017]
kcat/KM in Pseudomonas sp. N99: 8.01 mM-1 s-1 for erythro-3-hydroxy-D-aspartate (pH and temperature not specified in the publication) [Nagano 2017]; 15.2 mM-1 s-1 for threo-3-hydroxy-L-aspartate (pH and temperature not specified in the publication) [Nagano 2017]
Specific activity in Pseudomonas sp. N99: 2.54 µmol/min/mg (pH and temperature not specified in the publication) [Nagano 2017]
Subunits in Pseudomonas sp. N99: x * 39100, SDS-PAGE [Nagano 2017]
Molecular weight in Pseudomonas sp. N99: 39100 Da (SDS-PAGE) [Nagano 2017]
pH optimum in Pseudomonas sp. N99: 8.5 (recombinant enzyme) [Nagano 2017]
Temperature optimum in Pseudomonas sp. N99: 45 °C (recombinant enzyme) [Nagano 2017]
Thermal stability in Pseudomonas sp. N99: 25 °C (15 min, the enzyme is stable below 25°C) [Nagano 2017]; 45 °C (15 min, the enzyme lost its activity above 45°C) [Nagano 2017]
Cloning in Pseudomonas sp. N99: expression in Escherichia coli [Nagano 2017]
Purification in Pseudomonas sp. N99: recombinant His-tagged enzyme [Nagano 2017]
Application in Pseudomonas sp. N99: synthesis (the recombinant enzyme expressed in Escherichia coli is used to produce optically pure L-erythro-3-hydroxyaspartate and D-threo-3-hydroxyaspartate from the corresponding DL-racemic mixtures) [Nagano 2017]

Protein in Pseudomonas sp.: T62 [Wada 1999]
Substrates and products in Pseudomonas sp.: L-threo-3-hydroxyaspartate -> oxaloacetate + NH3 (no substrates are D-threo or D,L-erythro-3-hydroxyaspartate) [Wada 1999]
Cofactors in Pseudomonas sp.: pyridoxal 5'-phosphate [Wada 1999]
Metals and ions in Pseudomonas sp.: Ca2+ (activates) [Wada 1999]; Co2+ (activates) [Wada 1999]; Fe2+ (activates) [Wada 1999]; Mg2+ (activates) [Wada 1999]; Mn2+ (activates) [Wada 1999]
Inhibitors (-) in Pseudomonas sp.: Cu2+ [Wada 1999]; EDTA [Wada 1999]; hydroxylamine [Wada 1999]; Zn2+ [Wada 1999]
KM in Pseudomonas sp.: 0.74 mM for L-threo-3-hydroxyaspartate [Wada 1999]
Specific activity in Pseudomonas sp.: 8 µmol/min/mg [Wada 1999]
Subunits in Pseudomonas sp.: SDS-PAGE analysis shows 39000 subunit, either monomer or dimer [Wada 1999]
Molecular weight in Pseudomonas sp.: 59000 Da (gel filtration) [Wada 1999]

Protein in Delftia sp.: studied in [Matsumoto 2013]
Crystal structure in Delftia sp.: crystals of D-THA DH belong to space group I4(1)22, with unit-cell parameters a = b = 157.3, c = 157.9 A. Single wavelength anomalous diffraction data are collected to a resolution of 2.0 A [Matsumoto 2013]
Cloning in Delftia sp.: overexpression of recombinant D-THA DH is carried out using a Rhodococcus erythropolis expression system [Matsumoto 2013]
Names used in Delftia sp.: D-THA DH [Matsumoto 2013]; D-threo-3-hydroxyaspartate dehydratase [Matsumoto 2013]

References:
[Wada 1999] Wada, M.; Matsumoto, T.; Nakamori, S.; Sakamoto, M.; Kataoka, M.; Liu, J.Q.; Itoh, N.; Yamada, H.; Shimizu, S. Purification and characterization of a novel enzyme, L-threo-3-hydroxyaspartate dehydratase, from Pseudomonas sp. T62 (1999), FEMS Microbiol. Lett., 179, 147-151.
[Murakami 2009] Murakami, T.; Maeda, T.; Yokota, A.; Wada, M. Gene cloning and expression of pyridoxal 5-phosphate-dependent L-threo-3-hydroxyaspartate dehydratase from Pseudomonas sp. T62, and characterization of the recombinant enzyme (2009), J. Biochem., 145, 661-668.
[Matsumoto 2013] Matsumoto, Y.; Yasutake, Y.; Takeda, Y.; Tamura, T.; Yokota, A.; Wada, M. Crystallization and preliminary X-ray diffraction studies of D-threo-3-hydroxyaspartate dehydratase isolated from Delftia sp. HT23 (2013), Acta Crystallogr. Sect. F, 69, 1131-1134.
[Nagano 2017] Nagano, H.; Shibano, K.; Matsumoto, Y.; Yokota, A.; Wada, M. Isolation and amino acid sequence of a dehydratase acting on D-erythro-3-hydroxyaspartate from Pseudomonas sp. N99, and its application in the production of optically active 3-hydroxyaspartate (2017), Biosci. Biotechnol. Biochem., 81, 1156-1164 .